Viral dsRNA:TLR3:TICAM1 Complex Activates IKBKE_CHICK

Organism: Gallus gallus
Source: Reactome R-GGA-433819

Parent pathway: IKK related kinases bound to dsRNA:TLR3:TICAM1 activate IRF3

Embryonic fibroblast cells from TBK1-deficient mice show decreased IRF3 activation and IFN induction by poly IC, while IKKi-deficient cells show normal IRF3 activation. However, residual activation of IRF3 in TBK1-deficient cells is totally abolished in TBK1 and IKKi double-deficient cells, indicating that the functions of TBK1 and IKKi are redundant in fibroblast cells.[Hemmi et al 2004].
It was also reported that IKKi directly phophorylates signal transducer and activator of transcription 1 (STAT1) [Tenoever et al 2007].
Chicken IKKi shows 68% and 62% identity to the human IKKi and human TBK1 respectively.
PMID: 15210742, 17332413

Steps in order:

Step 1: IKK epsilon is recruited to the Viral dsRNA:TLR3:TICAM1 complex
Upon stimulation by pathogen-associated inflammatory signals, TANK-binding kinase 1 (TBK1) and inhibitor of kappaB kinase epsilon (IKKi, IKBKE) induce type I interferon expression and modulate nuclear factor kappa-B (NF-kappa-B) signaling (Fitzgerald KA et al. 2003; Hemmi H et al. 2004). The structural studies of TBK1 revealed a dimeric assembly which is mediated by several interfaces involving kinase domain (KD), a ubiquitin-like domain (ULD), and an alpha-helical scaffold dimerization domain (SDD) of TBK1 (Larabi A et al. 2013; Tu D et al. 2013). ULD of TBK1 (and IKBKE) was involved in the control of kinase activation, substrate presentation and downstream signaling (Ikeda F et al 2007; Tu D et al. 2013). An intact TBK1 dimer was a subject to K63-linked polyubiquitination on lysines 30 and 401 (Tu D et al. 2013). Activation of TBK1 rearranged the KD into an active conformation while maintaining the overall dimer conformation (Larabi A et al. 2013). The ubiquitination sites and dimer contacts are conserved in the close homolog IKBKE (Tu D et al. 2013). The activation of TBK1 and IKKi may occur through autophosphorylation or via activity of a distinct protein kinase (Clark et al. 2009). Other studies demonstrated an essential role of TRAF3 in the activation of TBK1 (Hacker et al 2006). TBK1 and IKBKE were found to interact with scaffold proteins TANK (TRAF family member associated NFkB activator), NAP1 (NAK-associated protein 1), SINTBAD (similar to NAP1 TBK1 adaptor) which connect TBK1/IKBKE to pathogen-activated signaling cascades (Pomerantz JL and Baltimore D 1999; Guo B and Cheng G 2007; Gatot JC et al. 2007; Ryzhakov G and Randow F 2007; Goncalves A et al. 2011).
Chicken IKK epsilon protein, confirmed by transcript evidedence, shows 68% amino acid sequence identity to its human ortholog.
Equation: 2 ATP [cytosol] + 2 IKBKE (ENSGALP00000021757) [cytosol] + viral dsRNA : TLR3 : TICAM1 [endosome membrane] => 2 ADP [cytosol] + ds viral RNA : TLR3 : TICAM1 : IKK epsilon complex [endosome membrane]
Where:
  viral dsRNA : TLR3 : TICAM1 = complex of 2 TICAM1(1-735), viral dsRNA:TLR3
  viral dsRNA:TLR3 = complex of 2 TLR3(1-1011), IBV dsRNA intermediate form
  ds viral RNA : TLR3 : TICAM1 : IKK epsilon complex = complex of 2 IKBKE (ENSGALP00000021757), viral dsRNA : TLR3 : TICAM1
PMID: 23453972, 23453971, 17599067, 15210742, 10581243, 21931631, 17568778, 19307177, 12692549, 17327220, 17823124
Follows, from another pathway: viral dsRNA : TRL3 recruits TICAM1 (in TLR3 cascade)
Leads to: step 2
Leads on, in another pathway, to: Phosphorylation of IRF3 by TBK1 complexed with activated TLR3 (in Viral dsRNA:TLR3:TICAM1 Complex Activates TBK1)

Step 2: Phosphorylation of IRF3 by IKK epsilon(IKBKE) complexed with activated TLR3
IRF-3 is activated by two step phosphorylation. IKK related kinases TBK1 and/or IKKi mediate the phosphorylation of the residues Ser386 and/or Ser385 (site1) and a cluster of serine/threonine residues between Ser396 and Ser405 (site 2) [Panne et al 2007]. Phosphorylation of residues in site 2 alleviates autoinhibition to allow interaction with CBP (CREB-binding protein) and facilitates phosphorylation at site 1. Phosphorylation at site 1 is required for IRF-3 dimerization.
All serine residues mentioned above were empirically defined for human IRF3. Multiple sequence alignment of human, mouse and chicken IRF3 by ClustalW showed similarity in the C-terminal domain and the following chicken residues are predicted to be involved in chicken IRF3 activation:
Ser463 and/or Ser464 (site 1, corresponding to human Ser385 and Ser386)
Ser474 and Ser476 (site2,corresponding to human Ser396 and Ser398 from the cluster of Ser396-Ser405)
Equation: 3 ATP + IRF3(1-491) => 3 ADP + phosphorylated IRF3 {O-phospho-L-serine at 464, O-phospho-L-serine at 474, O-phospho-L-serine}
Compartment: cytosol
Catalyst: ds viral RNA : TLR3 : TICAM1 : IKK epsilon complex [endosome membrane], protein serine/threonine kinase activity (active unit: IKBKE (ENSGALP00000021757)) (EC 2.7.11.-)
PMID: 14703513, 9463386, 19539094, 17526488
Follows, from another pathway: TBK1 is recruited to the Viral dsRNA:TLR3:TICAM1 complex (in Viral dsRNA:TLR3:TICAM1 Complex Activates TBK1)
Leads to: step 3

Step 3: Dimerization of Phospho-IRF3
Phosphorylation results in IRF-3 dimerization and removal of an autoinhibitory structure to allow interaction with the coactivators CBP/p300.
Equation: 2 phosphorylated IRF3 {O-phospho-L-serine at 464, O-phospho-L-serine at 474, O-phospho-L-serine} => Phosphorylated IRF3 : IRF3 dimer
Compartment: cytosol
Where:
  Phosphorylated IRF3 : IRF3 dimer = complex of 2 phosphorylated IRF3 {O-phospho-L-serine at 464, O-phospho-L-serine at 474, O-phospho-L-serine}
PMID: 14555995
Follows, from another pathway: Phosphorylation of IRF3 by TBK1 complexed with activated TLR3 (in Viral dsRNA:TLR3:TICAM1 Complex Activates TBK1); Phosphorylation and release of IRF3 (in TRAF mediated activation of IRF)
Leads to: step 4

Step 4: Dimerized Phospho-IRF3 is Transported To The Nucleus
Phosphorylation and dimerization of IRF3 results in the cytoplasm-to-nucleus translocation of IRF-3, DNA binding, and increased transcriptional activation.
Equation: Phosphorylated IRF3 : IRF3 dimer [cytosol] => Phosphorylated IRF3 : IRF3 [nucleoplasm]
Where:
  Phosphorylated IRF3 : IRF3 = complex of 2 phosphorylated IRF3 {O-phospho-L-serine at 463, O-phospho-L-serine at 464, O-phospho-L-serine at 474, O-phospho-L-serine}
PMID: 12692549

Members (4): ENSGALP00000021757, IRF3, TICAM1, TLR3